MNXR180823: phospholipid: diacylglycerol acyltransferase (16:0)

Reaction: 1,2-Diacyl-sn-glycerol (1-(9Z)-octadecenoyl,2-(11Z)-octadecenoyl, 18:1(9Z)/18:1(11Z)) (MNXM145573) + 1-(11Z)-octadecenoyl,2-hexadecanoyl-sn-glycerol 3-phosphate (MNXM145696) = Triacylglycerol (18:1(9Z)/18:1(11Z)/16:0) (MNXM728649) + 1-octadec-11-enoyl-sn-glycerol 3-phosphate (MNXM732146)
Not balanced or not checked.

The same reaction in each source database:
- ModelSEED rxn35066 (phospholipid: diacylglycerol acyltransferase (16:0); R_PLDAGAT1819Z18111Z1601): 1,2-Diacyl-sn-glycerol (1-(9Z)-octadecenoyl,2-(11Z)-octadecenoyl, 18:1(9Z)/18:1(11Z)) + 1-(11Z)-octadecenoyl,2-hexadecanoyl-sn-glycerol 3-phosphate = 1-octadec-11-enoyl-sn-glycerol 3-phosphate + Triacylglycerol (18:1(9Z)/18:1(11Z)/16:0)
